Dipivefrine
KEGG drug group DG01129

Class
  Cardiovascular agent
  DG01456  Adrenergic receptor agonist
  DG01951  Catecholamine adrenergic receptor agonist
  Ophthalmic agent
  DG03201  Intraocular pressure lowering agent

Members
  D02349  Dipivefrin (USAN); Dipivefrine (INN)
  D01017  Dipivefrin hydrochloride (USP); Dipivefrine hydrochloride (JAN)

Comment
  ATC code: S01EA02
